Type: protein
Organism: Homo sapiens

Curated causal relations that act on it:
- AKT (protein family: AKT1, AKT2, AKT3) down-regulates [this protein] by phosphorylation at Ser291 (ELRRRKIsKGCEVPL).
  Evidence (PMID 22334668; Homo sapiens): Akt phosphorylates [this protein] at ser(291) in vitro and in vivo, which results in its translocation from the nucleus to the cytoplasm and attenuation of [this protein] function.
- AKT1 (RAC-alpha serine/threonine-protein kinase) down-regulates [this protein] by phosphorylation at Ser291 (ELRRRKIsKGCEVPL).
  Evidence (PMID 22334668; Homo sapiens): Akt phosphorylates [this protein] at ser(291) in vitro and in vivo, which results in its translocation from the nucleus to the cytoplasm and attenuation of [this protein] function.

Regulated entity: PHF20
Identifier: Q9BVI0
Protein name: PHD finger protein 20